Enzyme: SSN3
Species: Saccharomyces cerevisiae
Database: iPTMnet
Note: the organism is that of the substrates

Substrates (phosphorylation sites) (12):
- NBA1 (Nba1p): S154 (PhosphoGRID); T152 (PhosphoGRID); PMID 19795423, 19823750, 21177495
- SPL2 (Spl2p): S86 (PhosphoGRID); T85 (PhosphoGRID); PMID 17330950, 18407956, 19779198, 21177495
- SAM3 (bifunctional polyamine/amino acid permease SAM3): S20 (PhosphoGRID); PMID 19779198, 21177495
- ZAP1 (Zap1p): T150 (PhosphoGRID); PMID 21177495
- STE12 (homeodomain family transcription factor STE12): S261 (PhosphoGRID); S451 (PhosphoGRID); PMID 12520306, 18407956, 20489023
- MED2 (Med2p): S208 (PhosphoGRID); PMID 14988503
- GIN4 (protein kinase GIN4): S483 (PhosphoGRID); PMID 19779198, 19795423, 19823750, 20702584, 21177495
- MLF3 (Mlf3p): S171 (PhosphoGRID); PMID 15665377, 18407956, 19684113, 19779198, 21177495
- CBF1 (Cbf1p): S155 (PhosphoGRID); S156 (PhosphoGRID); T138 (PhosphoGRID); PMID 17563356, 19779198, 21177495, 17330950, 18407956, 21126336
- GAL4 (galactose-responsive transcription factor GAL4): S699 (PhosphoGRID); PMID 10360183, 10805731, 15797387, 19779198, 8756647
- GCN4 (amino acid starvation-responsive transcription factor GCN4): S17 (PhosphoGRID); S218 (PhosphoGRID); T61 (PhosphoGRID); PMID 11331604, 18407956
- PHO84 (phosphate transporter PHO84): S316 (PhosphoGRID); PMID 17330950, 18407956, 19684113, 19779198, 21177495
